Pathway figure: Exercise-Induced Skeletal Muscle Remodeling and Metabolic Adaptation: Redox Signaling and Role of Autophagy
Paper: Exercise-Induced Skeletal Muscle Remodeling and Metabolic Adaptation: Redox Signaling and Role of Autophagy. Elisabetta Ferraro, et al. Antioxid Redox Signal. 2014 Jul 1;21(1):154-176. PMC4048572, F2

Caption: Metabolic pathways for ATP production in skeletal myofibers. (A) Skeletal muscles require a high amount of ATP for contraction. The main sources of energy are Glu and FFA. Glu uptake into the sarcoplasm from blood occurs, among other things, through the GLUT4. Once in the cytosol, Glu is phosphorylated by HK and forms Glu-6-P. One molecule of Glu-6-P can be converted into two molecules of Pyr through glycolysis, a metabolic anaerobic pathway involving 10 enzymes (the enzyme phosphofructokinase is an important control point in the glycolytic pathway). Depending on the energy needs, Glu-6-P can also be stored as glycogen. In anaerobic conditions Pyr is reduced to lactate by LDH. Alternatively, in aerobic conditions, Pyr might be transferred into the mitochondria matrix, where it is decarboxylated into acetyl-CoA by the PDH complex. Acetyl-CoA is then metabolized through the TCA cycle. The first enzyme acting in the TCA cycle is the citrate synthase that forms citrate from acetyl-CoA and oxaloacetate. The TCA cycle produces reducing equivalents (NADH, FADH2) and CO2. In addition to Pyr, another important source of acetyl-CoA is the β-oxidation of FFA. FFA enter the myofiber through a passive flip-flop or through a protein-mediated mechanism such as the FAT/CD36. In the cytosol, FFA undergo esterification and form triglycerides stored as lipid droplets that are surrounded by mitochondria. Alternatively, at the mitochondrial OM, they can be condensed with CoA to form FFA-CoA and, through the CPT1, they can cross the mitochondrial IM and reach the mitochondrial matrix where they undergo β-oxidation. β-oxidation is a cycle of four reactions. Each cycle produces a molecule of acetyl-CoA which, in turn, enters the TCA cycle. Along with acetyl-CoA, during β-oxidation, FADH2 and NADH are also formed. In skeletal muscles, at rest, excess of ATP produced is stored as PCr. ATP is converted into ADP and Pi by ATPase, and the Pi is used to convert Cr in PCr whose amount is roughly 10 times higher than the amount of ATP. During intense activity, PCr can anaerobically donate a phosphate group to ADP and form ATP for quick regeneration of ATP. PCr is, therefore, a rapid system to supply energy during contraction. The reversible phosphorylation of Cr is catalyzed by several CK. Once ATP also produced by PCr is consumed, the AK (myokinase) catalyzes the formation of ATP and AMP from two ADP molecules. During exercise, the amount of ATP produced by the myofiber increases enormously. However, the stores of ATP that can be detected in the myofiber are not as high, as ATP is stored in the form of PCr. (B) Reducing equivalents (NADH and FADH2) generated mainly during TCA, β-oxidation, and glycolysis are oxidized by the complexes of the respiratory chain (Complex I, II, III, and IV) in the oxidative phosphorylation pathway. Electrons are transferred from NADH and FADH2 to oxygen (which is reduced to H2O) by means of the enzyme complexes and by the electron carriers Ub and Cyt c of the respiratory chain. The energy released by reducing equivalent oxidation as electrons pass from one complex to the next is used to pump protons (H+) across the IM into the intermembrane space. This creates an electrochemical proton gradient across the IM, which is highly energetic. Protons can flow along this gradient through ATP synthase (ATPase or complex V); this backflow releases the energy of the proton gradient, which is used by ATP synthase to phosphorylate ADP and to form ATP. This phosphorylation of ADP is called oxidative, as it is coupled to the presence of oxygen that enables the oxidation of reducing equivalents. By this mechanism, nutrients are oxidated and their energy is stored in usable energy as ATP. ATP is also produced in a lower amount during glycolysis. OM, outer membrane; Glu, glucose; FFAs, free fatty acids; Glu-6-P, glucose-6-phosphate; Pyr, pyruvate; PDH, pyruvate dehydrogenase; TCA, tricarboxylic acid; FAT/CD36, fatty acyl translocase; CPT, carnitine palmitoyltransferase; CK, creatine kinases; AK, adenylate kinase; Ub, ubiquinon; IM, inner membrane; Cr, creatine; Cyt c, cytochrome c; GLUT4, glucose transporter 4; HK, hexokinase; PCr, phosphocreatine. To see this illustration in color, the reader is referred to the web version of this article at www.liebertpub.com/ars
